Arsenic Trioxide (part 1 of 5)
Rattus norvegicus, Comparative Toxicogenomics Database, MeSH D000077237

Arsenic Trioxide results in decreased expression of mRNA:
- Atm, Bad, Bak1, Bcl2a1, Bcl2l1, Bcl2l10, Bcl2l2, Bfar, Bnip3, Cd70, Gadd45a, Naip6, Naip5, Pycard, Tnfrsf11a, Tnfrsf11b, Tnfrsf1b, Tnfrsf25, Tnfrsf8 (PMID 19730151)
- Arc, Bdnf, Cat, Dnmt1, Dnmt3a, Dnmt3b, Egr1, Fos, Idh1, Idh2, Mecp2, Ppp3ca, Sirt3, Tet1, Tet2, Tet3 (PMID 29223816)
- Akt1, Des, Igf1, Mapk1, Mapk3, Raf1 (PMID 34037972)
- Alpl, Bglap, Il6, Runx2, Sp7, Vcam1 (PMID 22465848)
- Bcl2, Mdm2 (PMID 21145380)
- Esrra, Tfam (PMID 38741475)
- Hmox1, Nfe2l2 (PMID 24327821)
- Mir23b, Sirt1 (PMID 37689273)
- Gpx4 (PMID 35195477)
- Neat1 (PMID 32096187)
- Pparg (PMID 31258454)
- Socs3 (PMID 38070468)

Arsenic Trioxide results in increased expression of protein:
- Casp1, Cst3, Havcr1, Nox1, Ptgs2, Pycard (PMID 37689273)
- Casp3, Ccnb1, Cdkn1a, H2ax, Nbn, Wee1 (PMID 23337567)
- Acta2, CKMB, Ldha, Tagln (PMID 39059093)
- Ccl2, Il2, Nfatc1, Ppp3ca (PMID 34037972)
- Cdkn2a, Gata4, Glb1, Tp53 (PMID 31734849)
- Ddit3, Hsp90b1, Hspa5, Xbp1 (PMID 21145380)
- Hmox1, Hsp90aa1, Nfe2l2 (PMID 27592447)
- Ifng, Il1b, Rela (PMID 30368975)
- Mfn1, Mfn2, Opa1 (PMID 29867492)
- Bad, Parp1 (PMID 28391263)
- Capn1, Cdk5 (PMID 24641850)
- Il6, Tnf (PMID 16214333)
- Ins1, Sirt3 (PMID 30385301)
- Mpo, Nlrp3 (PMID 30660605)
- Pparg, Vegfa (PMID 38741475)
- Bax (PMID 19260322)
- Cycs (PMID 32919218)
- Gpt (PMID 28978146)
- Il1a (PMID 33173984)
- Map1lc3b (PMID 38070468)
- Sirt1 (PMID 31332900)
- Sqstm1 (PMID 30551535)
- Tgfb1 (PMID 23542815)
- Tshb (PMID 31258454)

Arsenic Trioxide results in increased expression of mRNA:
- Apaf1, Bik, Casp12, Casp4, Casp8ap2, Casp9, Dffa, Hrk, Lta, Ltbr, Mcl1, Tank, Tnfrsf21, Tnfsf12, Traf1, Traf2, Xiap (PMID 19730151)
- Bcl2, Ccng1, Cdkn1a, Mdm2, Pcna (PMID 17487067)
- Bax, Casp3, Nos2, Ptgs2 (PMID 31258454)
- Cav3, Mapk8, Nfatc1 (PMID 34037972)
- Il1b, Rela, Tnf (PMID 29130132)
- Capn1, Cdk5r1 (PMID 24641850)
- Col1a1, Col3a1 (PMID 39059093)
- Gpx1, Sod1 (PMID 29986281)
- Hmox1, Nfe2l2 (PMID 28978146)
- Mir132, Ppargc1a (PMID 38741475)
- Mir181a-1, Tlr4 (PMID 37689273)
- Mir21, Mir23a (PMID 25395240)
- Mmp13, Serpine1 (PMID 31734849)
- Cdk5 (PMID 22801079)
- Csf2 (PMID 22465848)
- Gsr (PMID 24634002)
- Ifng (PMID 30368975)
- Il6 (PMID 32920515)
- Keap1 (PMID 29223816)
- MALAT1 (PMID 40041754)
- Map1lc3a (PMID 34062077)
- Mir122 (PMID 38070468)
- Tp53 (PMID 21145380)

Arsenic Trioxide results in decreased expression of protein:
- Alb, Mdm2, Pten, Socs3 (PMID 38070468)
- Atg5, Becn1, Gpx4 (PMID 35195477)
- Cdh5, Nr3c1, Pecam1 (PMID 39059093)
- Gh1, Igf1, Igf2 (PMID 31258454)
- Hmox1, Nfe2l2, Nqo1 (PMID 32920515)
- Dnm1l, Ppargc1a (PMID 29867492)
- Gja4, Gja5 (PMID 17559834)
- Gpx1, Sod1 (PMID 29986281)
- Pink1, Prkn (PMID 30551535)
- Bcl2 (PMID 19260322)
- Bcl2l1 (PMID 23201927)
- Cat (PMID 32919218)
- Il10 (PMID 34037972)
- Kcnh2 (PMID 40041754)
- Keap1 (PMID 24634002)
- Nfkbia (PMID 37689273)
- Nos3 (PMID 38741475)
- Nr1h2 (PMID 21851829)
- Sirt1 (PMID 33173984)
- Sqstm1 (PMID 29111283)

Arsenic Trioxide results in increased phosphorylation of protein:
- Akt1, Mtor, Pik3r1, Stat3 (PMID 38070468)
- Atm, Chek1, Chek2, Tp53 (PMID 23337567)
- Mapk1, Mapk3, Mapk8, Mapk9 (PMID 21145380)
- Eif2ak3 (PMID 29111283)
- Ern1 (PMID 30660605)
- Prkcd (PMID 29986281)
- Rela (PMID 31734849)

Arsenic Trioxide affects the expression of protein:
- Aifm1, Bad, Bid (PMID 18618274)
- Il1b, Il6, Tnf (PMID 32096187)
- Bax, Bcl2 (PMID 12725324)
- Bcl2l1 (PMID 23337567)

Arsenic Trioxide affects the expression of mRNA:
- Ccl2, Il1a, Il1b, Tgfb1 (PMID 31734849)
- Il6, Tnf (PMID 32096187)
- Bcl2 (PMID 18618274)
- Mbp (PMID 22954530)

Arsenic Trioxide results in increased activity of protein:
- Mpo, Nox1 (PMID 38070468)
- Casp3 (PMID 20079407)
- Casp7 (PMID 20937774)
- Casp9 (PMID 21145380)
- Glb1 (PMID 36801614)
- Gpt (PMID 23283742)
- Tp53 (PMID 17487067)

Arsenic Trioxide results in decreased activity of protein:
- Gpx1, Sod1 (PMID 29986281)
- Ache (PMID 16705804)
- Cat (PMID 16214333)
- Hmox1 (PMID 38070468)
- Mmp2 (PMID 18294404)
- Txnrd1 (PMID 17640917)

Arsenic Trioxide results in increased cleavage of protein:
- Casp3, Casp9, Parp1 (PMID 24634002)
- Casp1 (PMID 30660605)
- Casp12 (PMID 21145380)

Arsenic Trioxide results in increased expression of protein modified form:
- Casp12, Casp3, Mapk1, Mapk3 (PMID 23664956)
- Cdk5r1 (PMID 24641850)

Arsenic Trioxide results in decreased expression of:
- Bglap, Bmp2, Runx2 (PMID 24531206)

Arsenic Trioxide affects the localization of protein:
- Cycs (PMID 15979664)
- Prkce (PMID 18294404)
- Rela (PMID 27664319)

Arsenic Trioxide results in increased expression of:
- Crp (PMID 21851829)

Arsenic Trioxide results in increased secretion of protein:
- Ggt1 (PMID 24634002)

Arsenic Trioxide results in decreased secretion of protein:
- Ins1 (PMID 21145380)

Arsenic Trioxide results in increased lipidation of protein:
- Map1lc3b (PMID 29111283)

Arsenic Trioxide binds to protein:
- Txnrd1 (PMID 17640917)

Interactions in context:
- [Arsenic Trioxide co-treated with Curcumin] inhibits the reaction [Cisplatin results in increased expression of ACTA2 mRNA] (PMID 31612257)
- Arsenic Trioxide inhibits the reaction [Cisplatin results in increased expression of ACTA2 mRNA] (PMID 31612257)
- Arsenic Trioxide inhibits the reaction [Cisplatin results in increased expression of ACTA2 protein] (PMID 31612257)
- Arsenic Trioxide promotes the reaction [Curcumin inhibits the reaction [Cisplatin results in increased expression of ACTA2 protein]] (PMID 31612257)
- Curcumin promotes the reaction [Arsenic Trioxide inhibits the reaction [Cisplatin results in increased expression of ACTA2 protein]] (PMID 31612257)
- Diosgenin inhibits the reaction [Arsenic Trioxide results in increased expression of ACTA2 protein] (PMID 39059093)
- Arsenic Trioxide results in decreased expression of and results in decreased phosphorylation of AKT1 protein (PMID 32919218)
- dapagliflozin inhibits the reaction [Arsenic Trioxide results in increased phosphorylation of AKT1 protein] (PMID 38070468)
- Phloretin inhibits the reaction [Arsenic Trioxide results in decreased expression of AKT1 mRNA] (PMID 34037972)
- trans-sodium crocetinate inhibits the reaction [Arsenic Trioxide results in decreased expression of and results in decreased phosphorylation of AKT1 protein] (PMID 32919218)
- dapagliflozin inhibits the reaction [Arsenic Trioxide results in decreased expression of ALB protein] (PMID 38070468)
- ferrostatin-1 inhibits the reaction [Arsenic Trioxide results in decreased expression of ATG5 protein] (PMID 35195477)
- salvianolic acid A inhibits the reaction [Arsenic Trioxide results in increased expression of BAD protein] (PMID 28391263)
- 2-(4-morpholinyl)-8-phenyl-4H-1-benzopyran-4-one inhibits the reaction [salvianolic acid B inhibits the reaction [Arsenic Trioxide results in increased expression of BAX protein]] (PMID 23201927)
- Apigenin inhibits the reaction [[Arsenic Trioxide results in increased abundance of Arsenic] which results in increased expression of BAX protein] (PMID 37730986)
- [Arsenic Trioxide results in increased abundance of Arsenic] which results in increased expression of BAX protein (PMID 37730986)
- crocin inhibits the reaction [Arsenic Trioxide results in increased expression of BAX mRNA] (PMID 32920515)
- crocin inhibits the reaction [Arsenic Trioxide results in increased expression of BAX protein] (PMID 32920515)
- ferrostatin-1 inhibits the reaction [Arsenic Trioxide results in increased expression of BAX protein] (PMID 35195477)
- HTS 466284 inhibits the reaction [Arsenic Trioxide results in increased expression of BAX protein] (PMID 23542815)
- Phloretin inhibits the reaction [Arsenic Trioxide results in increased expression of BAX mRNA] (PMID 34037972)
- salvianolic acid A inhibits the reaction [Arsenic Trioxide results in increased expression of BAX protein] (PMID 28391263)
- salvianolic acid B inhibits the reaction [Arsenic Trioxide results in increased expression of BAX protein] (PMID 23201927)
- trans-sodium crocetinate inhibits the reaction [Arsenic Trioxide results in increased expression of BAX protein] (PMID 32919218, 33173984)
- 2-(4-morpholinyl)-8-phenyl-4H-1-benzopyran-4-one inhibits the reaction [salvianolic acid B inhibits the reaction [Arsenic Trioxide results in decreased expression of BCL2 protein]] (PMID 23201927)
- [alpha-Tocopherol co-treated with Ascorbic Acid] inhibits the reaction [Arsenic Trioxide results in decreased expression of BCL2 mRNA] (PMID 29297235)
- Apigenin inhibits the reaction [[Arsenic Trioxide results in increased abundance of Arsenic] which results in decreased expression of BCL2 protein] (PMID 37730986)
- [Arsenic Trioxide results in increased abundance of Arsenic] which results in decreased expression of BCL2 protein (PMID 37730986)
- crocin inhibits the reaction [Arsenic Trioxide results in decreased expression of BCL2 mRNA] (PMID 32920515)
- crocin inhibits the reaction [Arsenic Trioxide results in decreased expression of BCL2 protein] (PMID 32920515)
- Febuxostat inhibits the reaction [Arsenic Trioxide results in decreased expression of BCL2 protein] (PMID 37689273)
- ferrostatin-1 inhibits the reaction [Arsenic Trioxide results in decreased expression of BCL2 protein] (PMID 35195477)
- HTS 466284 inhibits the reaction [Arsenic Trioxide results in decreased expression of BCL2 protein] (PMID 23542815)
- Phloretin inhibits the reaction [Arsenic Trioxide results in decreased expression of BCL2 mRNA] (PMID 34037972)
- pifithrin inhibits the reaction [Arsenic Trioxide results in increased expression of BCL2 mRNA] (PMID 17487067)
- salvianolic acid A inhibits the reaction [Arsenic Trioxide results in decreased expression of BCL2 protein] (PMID 28391263)
- salvianolic acid B inhibits the reaction [Arsenic Trioxide results in decreased expression of BCL2 protein] (PMID 23201927)
- Taurine inhibits the reaction [Arsenic Trioxide results in decreased expression of BCL2 protein] (PMID 30551535)
- trans-sodium crocetinate inhibits the reaction [Arsenic Trioxide results in decreased expression of BCL2 protein] (PMID 32919218, 33173984)
- 2-(4-morpholinyl)-8-phenyl-4H-1-benzopyran-4-one inhibits the reaction [salvianolic acid B inhibits the reaction [Arsenic Trioxide results in decreased expression of BCL2L1 protein]] (PMID 23201927)
- salvianolic acid A inhibits the reaction [Arsenic Trioxide results in decreased expression of BCL2L1 protein] (PMID 28391263)
- salvianolic acid B inhibits the reaction [Arsenic Trioxide results in decreased expression of BCL2L1 protein] (PMID 23201927)
- ferrostatin-1 inhibits the reaction [Arsenic Trioxide results in decreased expression of BECN1 protein] (PMID 35195477)
- 2-(2-amino-3-methoxyphenyl)-4H-1-benzopyran-4-one inhibits the reaction [Arsenic Trioxide results in decreased expression of BGLAP] (PMID 24531206)
- 2-(2-amino-3-methoxyphenyl)-4H-1-benzopyran-4-one inhibits the reaction [Arsenic Trioxide results in decreased expression of BMP2] (PMID 24531206)
- [Arsenic Trioxide co-treated with Lipopolysaccharides] results in increased cleavage of CASP1 protein (PMID 30660605)
- Febuxostat inhibits the reaction [Arsenic Trioxide results in increased expression of CASP1 protein] (PMID 37689273)
- Lenalidomide inhibits the reaction [[Arsenic Trioxide co-treated with Lipopolysaccharides] results in increased cleavage of CASP1 protein] (PMID 30660605)
- N-(1,2,3,5,6,7-hexahydro-S-indacen-4-ylcarbamoyl)-4-(2-hydroxy-2-propanyl)-2-furansulfonamide inhibits the reaction [[Arsenic Trioxide co-treated with Lipopolysaccharides] results in increased cleavage of CASP1 protein] (PMID 30660605)
- Taurine inhibits the reaction [[Arsenic Trioxide co-treated with Lipopolysaccharides] results in increased cleavage of CASP1 protein] (PMID 30660605)
- Acetylcysteine inhibits the reaction [Arsenic Trioxide results in increased cleavage of CASP12 protein] (PMID 21145380)
- [17-(dimethylaminoethylamino)-17-demethoxygeldanamycin co-treated with Arsenic Trioxide] results in increased activity of CASP3 protein (PMID 27592447)
- 2-(2-amino-3-methoxyphenyl)-4H-1-benzopyran-4-one inhibits the reaction [Arsenic Trioxide results in increased expression of CASP3 protein] (PMID 28391263)
- 2-(4-morpholinyl)-8-phenyl-4H-1-benzopyran-4-one inhibits the reaction [salvianolic acid B inhibits the reaction [Arsenic Trioxide results in increased activity of CASP3 protein]] (PMID 23201927)
- Acetylcysteine inhibits the reaction [Arsenic Trioxide results in increased activity of CASP3 protein] (PMID 21145380)
- Acetylcysteine inhibits the reaction [Arsenic Trioxide results in increased cleavage of CASP3 protein] (PMID 24634002)
- Ascorbic Acid inhibits the reaction [Arsenic Trioxide results in increased activity of CASP3 protein] (PMID 20356860)
- benzyloxycarbonyl-valyl-alanyl-aspartic acid analog inhibits the reaction [Arsenic Trioxide results in increased activity of CASP3 protein] (PMID 20937774)
- [Buthionine Sulfoximine co-treated with Arsenic Trioxide] results in increased activity of CASP3 protein (PMID 27592447)
- crocin inhibits the reaction [Arsenic Trioxide results in increased expression of CASP3 mRNA] (PMID 32920515)
- crocin inhibits the reaction [Arsenic Trioxide results in increased expression of CASP3 protein] (PMID 32920515)
- [Ditiocarb co-treated with Arsenic Trioxide] results in increased activity of CASP3 protein (PMID 27592447)
- ferrostatin-1 inhibits the reaction [Arsenic Trioxide results in increased cleavage of CASP3 protein] (PMID 35195477)
- Genistein inhibits the reaction [Arsenic Trioxide results in increased activity of CASP3 protein] (PMID 23363563)
- GSR protein inhibits the reaction [Arsenic Trioxide results in increased cleavage of CASP3 protein] (PMID 24634002)
- HTS 466284 inhibits the reaction [Arsenic Trioxide results in increased activity of CASP3 protein] (PMID 23542815)
- pyrazolanthrone inhibits the reaction [Arsenic Trioxide results in increased expression of CASP3 protein] (PMID 28391263)
- salvianolic acid A inhibits the reaction [Arsenic Trioxide results in increased expression of CASP3 protein] (PMID 28391263)
- salvianolic acid B inhibits the reaction [Arsenic Trioxide results in increased activity of CASP3 protein] (PMID 23201927)
- SB 203580 inhibits the reaction [Arsenic Trioxide results in increased expression of CASP3 protein] (PMID 28391263)
- trans-sodium crocetinate inhibits the reaction [Arsenic Trioxide results in increased expression of CASP3 protein] (PMID 32919218)
- [VER 155008 co-treated with Arsenic Trioxide] results in increased activity of CASP3 protein (PMID 27592447)
- Acetylcysteine inhibits the reaction [Arsenic Trioxide results in increased activity of CASP7 protein] (PMID 21145380)
- benzyloxycarbonyl-valyl-alanyl-aspartic acid analog inhibits the reaction [Arsenic Trioxide results in increased activity of CASP7 protein] (PMID 20937774)
- Acetylcysteine inhibits the reaction [Arsenic Trioxide promotes the reaction [CASP9 protein binds to CYCS protein]] (PMID 24634002)
- Acetylcysteine inhibits the reaction [Arsenic Trioxide results in increased activity of CASP9 protein] (PMID 21145380)
- Acetylcysteine inhibits the reaction [Arsenic Trioxide results in increased cleavage of CASP9 protein] (PMID 24634002)
- Arsenic Trioxide promotes the reaction [CYCS protein binds to CASP9 protein] (PMID 24634002)
- Acetylcysteine inhibits the reaction [Arsenic Trioxide results in decreased expression of CAT mRNA] (PMID 38781725)
- Acetylcysteine inhibits the reaction [Arsenic Trioxide results in decreased expression of CAT protein] (PMID 38781725)
- Apigenin inhibits the reaction [[Arsenic Trioxide results in increased abundance of Arsenic] which results in decreased activity of CAT protein] (PMID 37730986)
- Apigenin inhibits the reaction [[Arsenic Trioxide results in increased abundance of Arsenic] which results in increased activity of CAT protein] (PMID 37730986)
- [Arsenic Trioxide results in increased abundance of Arsenic] which results in decreased activity of CAT protein (PMID 37730986)
- [Arsenic Trioxide results in increased abundance of Arsenic] which results in increased activity of CAT protein (PMID 37730986)
- [boric acid co-treated with Arsenic Trioxide] affects the activity of CAT protein (PMID 26184899)
- CAT protein results in decreased susceptibility to Arsenic Trioxide (PMID 22590507)
- crocin inhibits the reaction [Arsenic Trioxide results in decreased activity of CAT protein] (PMID 32920515)
- eriodictyol inhibits the reaction [Arsenic Trioxide results in decreased activity of CAT protein] (PMID 28978146)
- Folic Acid inhibits the reaction [Arsenic Trioxide results in decreased activity of CAT protein] (PMID 16214333)
- Linseed Oil inhibits the reaction [Arsenic Trioxide results in decreased activity of CAT protein] (PMID 28209094)
- naringenin inhibits the reaction [Arsenic Trioxide results in decreased activity of CAT protein] (PMID 23283742)
- oxymatrine inhibits the reaction [Arsenic Trioxide results in decreased activity of CAT protein] (PMID 27713174)
- polydatin inhibits the reaction [Arsenic Trioxide results in decreased activity of CAT protein] (PMID 29130132)
- Resveratrol inhibits the reaction [Arsenic Trioxide results in decreased activity of CAT protein] (PMID 23023136)
- Riboflavin inhibits the reaction [Arsenic Trioxide results in decreased activity of CAT protein] (PMID 34062077)
- salvianolic acid A inhibits the reaction [Arsenic Trioxide results in decreased activity of CAT protein] (PMID 28391263)
- trans-sodium crocetinate inhibits the reaction [Arsenic Trioxide results in decreased activity of CAT protein] (PMID 33173984)
- trans-sodium crocetinate inhibits the reaction [Arsenic Trioxide results in decreased expression of CAT protein] (PMID 32919218)
- Vitamin B 12 promotes the reaction [Folic Acid inhibits the reaction [Arsenic Trioxide results in decreased activity of CAT protein]] (PMID 16214333)
- Phloretin inhibits the reaction [Arsenic Trioxide results in decreased expression of CAV3 mRNA] (PMID 34037972)
- Phloretin inhibits the reaction [Arsenic Trioxide results in increased expression of CCL2 protein] (PMID 34037972)
- pifithrin inhibits the reaction [Arsenic Trioxide results in increased expression of CCNG1 mRNA] (PMID 17487067)
- Arsenic Trioxide affects the expression of and affects the phosphorylation of CDC25C protein (PMID 23337567)
- Diosgenin inhibits the reaction [Arsenic Trioxide results in decreased expression of CDH5 protein] (PMID 39059093)
- Arsenic Trioxide results in increased expression of and results in increased phosphorylation of CDK1 protein (PMID 23337567)
- 2-morpholin-4-yl-6-thianthren-1-yl-pyran-4-one inhibits the reaction [Arsenic Trioxide results in increased expression of CDKN1A protein] (PMID 23337567)
- pifithrin inhibits the reaction [Arsenic Trioxide results in increased expression of CDKN1A mRNA] (PMID 17487067)
- 2-morpholin-4-yl-6-thianthren-1-yl-pyran-4-one inhibits the reaction [Arsenic Trioxide results in increased phosphorylation of CHEK1 protein] (PMID 23337567)
- 2-morpholin-4-yl-6-thianthren-1-yl-pyran-4-one inhibits the reaction [Arsenic Trioxide results in increased phosphorylation of CHEK2 protein] (PMID 23337567)
- Diosgenin inhibits the reaction [Arsenic Trioxide results in increased expression of CKMB protein] (PMID 39059093)
- Diosgenin inhibits the reaction [Arsenic Trioxide results in increased expression of COL1A1 mRNA] (PMID 39059093)
- Diosgenin inhibits the reaction [Arsenic Trioxide results in increased expression of COL3A1 mRNA] (PMID 39059093)
- Febuxostat inhibits the reaction [Arsenic Trioxide results in increased expression of CST3 protein] (PMID 37689273)
- Acetylcysteine inhibits the reaction [Arsenic Trioxide affects the localization of CYCS protein] (PMID 21145380)
- salvianolic acid A inhibits the reaction [Arsenic Trioxide affects the localization of CYCS protein] (PMID 28391263)
- trans-sodium crocetinate inhibits the reaction [Arsenic Trioxide results in increased expression of CYCS protein] (PMID 32919218)
- Acetylcysteine inhibits the reaction [Arsenic Trioxide results in increased expression of DDIT3 protein] (PMID 21145380)
- ferrostatin-1 inhibits the reaction [Arsenic Trioxide results in increased expression of DDIT3 protein] (PMID 35195477)
- Phloretin inhibits the reaction [Arsenic Trioxide results in decreased expression of DES mRNA] (PMID 34037972)
- salvianolic acid A inhibits the reaction [Arsenic Trioxide results in decreased expression of DNM1L protein] (PMID 29867492)
- Taurine inhibits the reaction [Arsenic Trioxide results in increased phosphorylation of ERN1 protein] (PMID 30660605)
- Nicorandil inhibits the reaction [Arsenic Trioxide results in decreased expression of ESRRA mRNA] (PMID 38741475)
- Acetylcysteine inhibits the reaction [Arsenic Trioxide results in increased secretion of GGT1 protein] (PMID 24634002)
- [Arsenic Trioxide co-treated with Curcumin] inhibits the reaction [Cisplatin results in increased expression of GLI1 protein] (PMID 31612257)
- Arsenic Trioxide inhibits the reaction [Cisplatin results in increased expression of GLI1 protein] (PMID 31612257)
- Arsenic Trioxide inhibits the reaction [Cisplatin results in increased expression of GLI2 protein] (PMID 31612257)
- Curcumin promotes the reaction [Arsenic Trioxide inhibits the reaction [Cisplatin results in increased expression of GLI2 protein]] (PMID 31612257)
- dapagliflozin inhibits the reaction [Arsenic Trioxide results in increased expression of GPT protein] (PMID 38070468)
- eriodictyol inhibits the reaction [Arsenic Trioxide results in increased expression of GPT protein] (PMID 28978146)
- naringenin inhibits the reaction [Arsenic Trioxide results in increased activity of GPT protein] (PMID 23283742)
- ferrostatin-1 inhibits the reaction [Arsenic Trioxide results in decreased expression of GPX4 mRNA] (PMID 35195477)
- ferrostatin-1 inhibits the reaction [Arsenic Trioxide results in decreased expression of GPX4 protein] (PMID 35195477)
- Acetylcysteine inhibits the reaction [Arsenic Trioxide inhibits the reaction [GSR protein results in increased oxidation of NADP]] (PMID 24634002)
- Acetylcysteine inhibits the reaction [Arsenic Trioxide results in decreased activity of GSR protein] (PMID 24634002)
- Acetylcysteine inhibits the reaction [Arsenic Trioxide results in increased expression of GSR mRNA] (PMID 24634002)
- Arsenic Trioxide inhibits the reaction [GSR protein results in increased oxidation of NADP] (PMID 24634002)
- Arsenic Trioxide inhibits the reaction [GSR protein results in increased reduction of Glutathione Disulfide] (PMID 24634002)
- Arsenic Trioxide promotes the reaction [GSR protein binds to Glutathione Disulfide] (PMID 24634002)
- Arsenic Trioxide results in increased expression of and results in decreased activity of GSR protein (PMID 24634002)
- Buthionine Sulfoximine promotes the reaction [Arsenic Trioxide results in increased expression of GSR mRNA] (PMID 24634002)
- 2-morpholin-4-yl-6-thianthren-1-yl-pyran-4-one inhibits the reaction [Arsenic Trioxide results in increased expression of H2AX protein] (PMID 23337567)
- Febuxostat inhibits the reaction [Arsenic Trioxide results in increased expression of HAVCR1 protein] (PMID 37689273)
- crocin inhibits the reaction [Arsenic Trioxide results in decreased expression of HMOX1 protein] (PMID 32920515)
- dapagliflozin inhibits the reaction [Arsenic Trioxide results in decreased activity of HMOX1 protein] (PMID 38070468)
- eriodictyol promotes the reaction [Arsenic Trioxide results in increased expression of HMOX1 mRNA] (PMID 28978146)
- eriodictyol promotes the reaction [Arsenic Trioxide results in increased expression of HMOX1 protein] (PMID 28978146)
- Nicorandil inhibits the reaction [Arsenic Trioxide results in decreased expression of HMOX1 protein] (PMID 38741475)
- oxymatrine promotes the reaction [Arsenic Trioxide results in increased expression of HMOX1 protein] (PMID 27713174)
- Resveratrol inhibits the reaction [Arsenic Trioxide results in decreased expression of HMOX1 mRNA] (PMID 24327821)
- Acetylcysteine inhibits the reaction [Arsenic Trioxide results in increased expression of HSP90B1 protein] (PMID 21145380)
- Acetylcysteine inhibits the reaction [Arsenic Trioxide results in increased expression of HSPA5 protein] (PMID 21145380)
- boric acid inhibits the reaction [Arsenic Trioxide results in increased expression of IFNG mRNA] (PMID 30368975)
- boric acid inhibits the reaction [Arsenic Trioxide results in increased expression of IFNG protein] (PMID 30368975)
- Phloretin inhibits the reaction [Arsenic Trioxide results in increased expression of IFNG protein] (PMID 34037972)
- Phloretin inhibits the reaction [Arsenic Trioxide results in decreased expression of IGF1 mRNA] (PMID 34037972)
- dapagliflozin inhibits the reaction [Arsenic Trioxide results in decreased expression of IL10 protein] (PMID 38070468)
- Febuxostat inhibits the reaction [Arsenic Trioxide results in decreased expression of IL10 protein] (PMID 37689273)
- Nicorandil inhibits the reaction [Arsenic Trioxide results in decreased expression of IL10 protein] (PMID 38741475)
- Phloretin inhibits the reaction [Arsenic Trioxide results in decreased expression of IL10 protein] (PMID 34037972)
- trans-sodium crocetinate inhibits the reaction [Arsenic Trioxide results in increased expression of IL1A protein] (PMID 33173984)
- 4-(4-fluorophenyl)-2-(4-hydroxyphenyl)-5-(4-pyridyl)imidazole inhibits the reaction [Arsenic Trioxide results in increased expression of and results in increased secretion of IL1B protein] (PMID 27174766)
- alpha-cyano-(3,4-dihydroxy)-N-benzylcinnamide inhibits the reaction [Arsenic Trioxide results in increased expression of and results in increased secretion of IL1B protein] (PMID 27174766)
- [Arsenic Trioxide co-treated with Lipopolysaccharides] results in increased expression of IL1B protein (PMID 30660605)
- Arsenic Trioxide results in increased expression of and results in increased secretion of IL1B protein (PMID 27174766)
- boric acid inhibits the reaction [Arsenic Trioxide results in increased expression of IL1B mRNA] (PMID 30368975)
- boric acid inhibits the reaction [Arsenic Trioxide results in increased expression of IL1B protein] (PMID 30368975)
- dapagliflozin inhibits the reaction [Arsenic Trioxide results in increased expression of IL1B protein] (PMID 38070468)
- Febuxostat inhibits the reaction [Arsenic Trioxide results in increased expression of IL1B protein] (PMID 37689273)
- Lenalidomide inhibits the reaction [[Arsenic Trioxide co-treated with Lipopolysaccharides] results in increased expression of IL1B protein] (PMID 30660605)
- N-(1,2,3,5,6,7-hexahydro-S-indacen-4-ylcarbamoyl)-4-(2-hydroxy-2-propanyl)-2-furansulfonamide inhibits the reaction [[Arsenic Trioxide co-treated with Lipopolysaccharides] results in increased expression of IL1B protein] (PMID 30660605)
- NEAT1 mRNA affects the reaction [Arsenic Trioxide affects the expression of IL1B mRNA] (PMID 32096187)
- NEAT1 mRNA affects the reaction [Arsenic Trioxide affects the expression of IL1B protein] (PMID 32096187)
- Nicorandil inhibits the reaction [Arsenic Trioxide results in increased expression of IL1B protein] (PMID 38741475)
- polydatin inhibits the reaction [Arsenic Trioxide results in increased expression of IL1B mRNA] (PMID 29130132)
- pyrazolanthrone inhibits the reaction [Arsenic Trioxide results in increased expression of and results in increased secretion of IL1B protein] (PMID 27174766)
- Taurine inhibits the reaction [[Arsenic Trioxide co-treated with Lipopolysaccharides] results in increased expression of IL1B protein] (PMID 30660605)
- Taurine inhibits the reaction [Arsenic Trioxide results in increased expression of IL1B protein] (PMID 30660605)
- trans-sodium crocetinate inhibits the reaction [Arsenic Trioxide results in increased expression of IL1B protein] (PMID 32919218)
- Phloretin inhibits the reaction [Arsenic Trioxide results in increased expression of IL2 protein] (PMID 34037972)
- 2-(4-morpholinyl)-8-phenyl-4H-1-benzopyran-4-one inhibits the reaction [Arsenic Trioxide results in increased expression of and results in increased secretion of IL6 protein] (PMID 27664319)
- Arsenic Trioxide results in increased expression of and results in increased secretion of IL6 protein (PMID 27664319, 39059093)
- crocin inhibits the reaction [Arsenic Trioxide results in increased expression of IL6 mRNA] (PMID 32920515)
- crocin inhibits the reaction [Arsenic Trioxide results in increased expression of IL6 protein] (PMID 32920515)
- dapagliflozin inhibits the reaction [Arsenic Trioxide results in increased expression of IL6 protein] (PMID 38070468)
- Diosgenin inhibits the reaction [Arsenic Trioxide results in increased expression of and results in increased secretion of IL6 protein] (PMID 39059093)
- Febuxostat inhibits the reaction [Arsenic Trioxide results in increased expression of IL6 protein] (PMID 37689273)
- [Folic Acid co-treated with Vitamin B 12] inhibits the reaction [Arsenic Trioxide results in increased expression of IL6 protein] (PMID 16214333)
